Reaction: (8Z,11Z,14Z)-eicosatrienoate + NADPH = NADP(+) + isopimara-7,15-dienal + H2O
Not balanced or not checked.

The same reaction in each source database:
- ModelSEED: H2O + NADP + 2 H+ + Isopimaradienal = NADPH + 8,11,14-Icosatrienoate

Names: aldehyde dehydrogenase [NAD(P)+]; ALDEHYDE-DEHYDROGENASE-NADORNOP+-RXN.c.metaexp.CPD-8120_CPD-8728_NADP_NADPH; ALDH; aldehyde:NAD(P)+ oxidoreductase; aldehyde dehydrogenase [NAD(P)(+)]
EC numbers: 1.2.1.5 (aldehyde dehydrogenase [NAD(P)(+)])
Source identifiers: ModelSEED rxn36574
MetaNetX MNXR181885
